Pathway figure: Spermidine synthesis pathway
Paper: Metabolomic study of Chilean biomining bacteria Acidithiobacillus ferrooxidans strain Wenelen and Acidithiobacillus thiooxidans strain Licanantay. Patricio Martínez, et al. Metabolomics. 2013 Feb;9(1):247-257. PMC3548112, F3

Caption: Spermidine synthesis pathway. Spermidine is produced from putrescine and S-adenosyl-l-methioninamine. Ornithine and arginine are precursors of putrescine. speA arginine decarboxylase; speB agmatine ureohydrolase; speC ornithine decarboxylade; speDS-adenosyl-methionine decarboxylase; speE spermidine synthase. Blue detected compounds and genes in A. ferrooxidans strain Wenelen and A. thiooxidans strain Licanantay; Red* undetected compounds and genes (Color figure online)
